Pyrroloquinoline quinone biosynthesis in Pseudomonas putida (strain ATCC 700007 / DSM 6899 / JCM 31910 / BCRC 17059 / LMG 24140 / F1)

Class: Cofactor biosynthesis

Member: Coenzyme PQQ synthesis protein B, gene pqqB (Pput_0404), UniProt A5VXG7
  Function: May be involved in the transport of PQQ or its precursor to the periplasm.
  Evidence for the pathway: by sequence model
Member: Pyrroloquinoline-quinone synthase, gene pqqC (Pput_0403), UniProt A5VXG6, EC 1.3.3.11
  6-(2-amino-2-carboxyethyl)-7,8-dioxo-1,2,3,4,7,8-hexahydroquinoline-2,4-dicarboxylate + 3 O2 = pyrroloquinoline quinone + 2 H2O2 + 2 H2O + H(+) [RHEA:10692]
  Evidence for the pathway: by sequence model
Member: PqqA peptide cyclase, gene pqqE (Pput_0401), UniProt A5VXG4, EC 1.21.98.4
  [PQQ precursor protein] + S-adenosyl-L-methionine = E-Y cross-linked-[PQQ precursor protein] + 5'-deoxyadenosine + L-methionine + H(+) [RHEA:56836]
  Cofactors: [4Fe-4S] cluster
  Evidence for the pathway: by sequence model
